TYMSOS (Homo sapiens): relations recorded in Comparative Toxicogenomics Database
This database curates links between chemicals and genes. Its gene-to-gene pairs are inferred by rule, often only because both genes are linked to the same chemical, so the cited papers may not show a direct effect.

TYMSOS has its expression controlled by NOG [PMID 27188386].
TYMSOS is affected by aflatoxin B1 [PMID 20106945, 21632981, 22100608, 27153756]; belinostat [PMID 27188386]; benzo[a]pyrene [PMID 20064835, 20106945, 21632981]; bis(2-chloroethyl) sulfide [PMID 25102026]; bis(2-ethylhexyl) phthalate [PMID 28412506]; bisphenol A [PMID 30903817, 33670352]; calcitriol [PMID 21592394]; cisplatin [PMID 27392435]; cyclosporin A [PMID 25562108]; dorsomorphin [PMID 27188386]; entinostat [PMID 26272509, 27188386]; methyl methanesulfonate [PMID 23649840]; paracetamol [PMID 22230336]; propofol [PMID 35238236]; quinolin-8-ol [PMID 21632981]; silicon dioxide [PMID 25895662]; sodium arsenite [PMID 34032870]; sunitinib [PMID 31533062]; temozolomide [PMID 31758290]; testosterone [PMID 21592394]; thapsigargin [PMID 29453283]; triclosan [PMID 30510588]; urethane [PMID 28818685].